reduced production, VEGF leads to Impairment, Endothelial network
Key event relationship 975, AOP-Wiki
Upstream event: reduced production, VEGF
Downstream event: Impairment, Endothelial network

Taxa (evidence): chicken (high), mammals (high), zebrafish (high), Salmo salar (high)
Life stages: Embryo (high), Development (high)
Sex: Unspecific (high)

Part of:
- Aryl hydrocarbon receptor activation leading to early life stage mortality, via reduced VEGF (AOP 150)

Description:
During vasculogenesis, angioblasts, which express vascular endothelial growth factor (VEGF) receptor 2 (fetal liver kinase; Flk-1), are stimulated to proliferate and differentiate into endothelial cells by VEGF-A. These endothelial cells then assemble into patent capillary tubes via stimulation of VEGF receptor 1 (fms-like tyrosine kinase; Flt-1) by VEGF-A. The endothelial cells then are activated by angiogenic stimuli (such as basic fibroblast growth factor and VEGF-A) to migrate and proliferate, producing new capillary sprouts (Ivnitski-Steele and Walker 2005).

Biological plausibility:
The importance of VEGF for endothelial network formation and integrity is clear (Ivnitski-Steele and Walker 2005); loss of a single VEGF-A allele results in defective vascularization and early embryonic lethality (Carmeliet et al. 1996; Ferrara et al. 1996).

Empirical evidence:
Include consideration of temporal concordance here
- Chick explants (cell culture derive from treated embryos) with reduced endothelial tube length (40%±1.7%) and number (36%±3%) relative to controls, were rescued by exogenous VEGF treatment or hypoxia (i.e. endothelial tube length and number were increased). The increase by hypoxia was prevented by VEGF neutralizing antibody (Ivnitski-Steele and Walker 2003)
- Hearts from TCDD treated embryos, which exhibited altered cardiovascular growth, showed sig. reduction in VEGF mRNA and protein (Ivnitski-Steele and Walker 2003)
- Reduced coronary artery number in chick embryos and reduced tube outgrowth were associated with reduced VEGF-A secretion (43±3%) in vitro (Ivnitski-Steele et al. 2005)
- In the absence of VEGF-A, human primary umbilical vein endothelial cells (HUVECs) from control cultures elongate and form linear attachments, while addition of VEGF-A stimulates formation of complex interconnected networks (Ivnitski-Steele and Walker 2005).

Uncertainties and inconsistencies:
Reduced secretion of VEGF is not the sole mechanism responsible for reduced coronary vasculogenesis as TCDD caused a dose-related reduction in tube outgrowth in vitro but all doses reduced VEGF-A secretion equally (Ivnitski-Steele et al. 2005).

Quantitative understanding:
The quantitative understanding of this linkage is poor.

Taxonomic applicability:
The role of VEGF in vasculogenesis and angiogenesis (which include endothelial cell formation, migration and assemply) has been demostrated in chicken[4], zebrafish[8], Baltic salmon[9] and mammals[7].

References:
1. Carmeliet, P., Ferreira, V., Breier, G., Pollefeyt, S., Kieckens, L., Gertsenstein, M., Fahrig, M., Vandenhoeck, A., Harpal, K., Eberhardt, C., Declercq, C., Pawling, J., Moons, L., Collen, D., Risau, W., and Nagy, A. (1996). Abnormal blood vessel development and lethality in embryos lacking a single VEGF allele. Nature 380(6573), 435-439.
2. Ferrara, N., Carver-Moore, K., Chen, H., Dowd, M., Lu, L., O'Shea, K. S., Powell-Braxton, L., Hillan, K. J., and Moore, M. W. (1996). Heterozygous embryonic lethality induced by targeted inactivation of the VEGF gene. Nature 380(6573), 439-442.
3. Ivnitski-Steele, I., and Walker, M. K. (2005). Inhibition of neovascularization by environmental agents. Cardiovasc. Toxicol. 5(2), 215-226.
4. Ivnitski-Steele, I. D., Friggens, M., Chavez, M., and Walker, M. K. (2005). 2,3,7,8-tetrachlorodibenzo-p-dioxin (TCDD) inhibition of coronary vasculogenesis is mediated, in part, by reduced responsiveness to endogenous angiogenic stimuli, including vascular endothelial growth factor A (VEGF-A). Birth Defects Res. A Clin Mol. Teratol. 73(6), 440-446.
5. Ivnitski-Steele, I. D., and Walker, M. K. (2003). Vascular endothelial growth factor rescues 2,3,7,8-tetrachlorodibenzo-p-dioxin inhibition of coronary vasculogenesis. Birth Defects Res. A Clin Mol. Teratol. 67(7), 496-503.
6. Cecilia Y. Cheung (1997) Vascular Endothelial Growth Factor: Possible Role in Fetal Development and Placental Function. J Soc Gynecol Invest. 4: 169-77
7. Ahluwalia, A., and Tarnawski, A. S. (2012). Critical role of hypoxia sensor--HIF-1alpha in VEGF gene activation. Implications for angiogenesis and tissue injury healing. Curr. Med. Chem. 19(1), 90-97.
8. Zhu, D., Fang Y., Gao, K., Shen, J., Zhong, T.P., and Li, F. (2017) Vegfa Impacts Early Myocardium Development in Zebrafish. Int J Mol Sci. 18(2): 444.
9. Vuori, K.A.M., Soitamo, A., Vuorinen, P.J., and Nikinmaa, M. (2004) Baltic salmon (Salmo salar) yolk-sac fry mortality is associated with disturbances in the function of hypoxia-inducible transcription factor (HIF-1α) and consecutive gene expression. Aquatic Toxicology 68: 301–313